A compound

Properties
- Formula: C15H22N4O3
- Exact mass: 306.1692
- Mol weight: 306.36

Name of this compound: Bz-Arg-OEt
KEGG compound C01670

Cross-references
- PubChem: 4815
- ChEBI: 3251
- NIKKAJI: J231.720F
